A mathematical model (Rhodococcus ruber)

Compartments: cell[0,0] (size 1); cell[0,1] (size 1); cell[0,2] (size 1); cell[0,3] (size 1)

Species
- en_0,0: symbol en_0_0; in cell[0,0]; initial 0.25
- EN_0,0: symbol EN_0_0; in cell[0,0]; initial 0.25; UniProt P02836 en; GO:0005634
- ci_0,0: symbol ci_0_0; in cell[0,0]; initial 0.05
- CI_0,0: symbol CI_0_0; in cell[0,0]; initial 1e-20; UniProt P19538 ci; GO:0005634
- CN_0,0: symbol CN_0_0; in cell[0,0]; initial 1e-20; UniProt P19538 ci; GO:0005634
- hh_0,0: symbol hh_0_0; in cell[0,0]; initial 1e-20
- HH1_0,0: symbol HH1_0_0; in cell[0,0]; initial 1e-20; UniProt Q02936 hh; GO:0005886
- HH2_0,0: symbol HH2_0_0; in cell[0,0]; initial 1e-20; UniProt Q02936 hh; GO:0005886
- HH3_0,0: symbol HH3_0_0; in cell[0,0]; initial 1e-20; UniProt Q02936 hh; GO:0005886
- HH4_0,0: symbol HH4_0_0; in cell[0,0]; initial 1e-20; UniProt Q02936 hh; GO:0005886
- HH5_0,0: symbol HH5_0_0; in cell[0,0]; initial 1e-20; UniProt Q02936 hh; GO:0005886
- HH6_0,0: symbol HH6_0_0; in cell[0,0]; initial 1e-20; UniProt Q02936 hh; GO:0005886
- ptc_0,0: symbol ptc_0_0; in cell[0,0]; initial 1e-20
- PTC1_0,0: symbol PTC1_0_0; in cell[0,0]; initial 1e-20; UniProt P18502 ptc; GO:0005886
- PTC2_0,0: symbol PTC2_0_0; in cell[0,0]; initial 1e-20; UniProt P18502 ptc; GO:0005886
- PTC3_0,0: symbol PTC3_0_0; in cell[0,0]; initial 1e-20; UniProt P18502 ptc; GO:0005886
- PTC4_0,0: symbol PTC4_0_0; in cell[0,0]; initial 1e-20; UniProt P18502 ptc; GO:0005886
- PTC5_0,0: symbol PTC5_0_0; in cell[0,0]; initial 1e-20; UniProt P18502 ptc; GO:0005886
- PTC6_0,0: symbol PTC6_0_0; in cell[0,0]; initial 1e-20; UniProt P18502 ptc; GO:0005886
- wg_0,0: symbol wg_0_0; in cell[0,0]; initial 0.2
- IWG_0,0: symbol IWG_0_0; in cell[0,0]; initial 0.2; UniProt P09615 wg; GO:0005737
- EWG1_0,0: symbol EWG1_0_0; in cell[0,0]; initial 0.2; UniProt P09615 wg; GO:0005886
- EWG2_0,0: symbol EWG2_0_0; in cell[0,0]; initial 0.2; UniProt P09615 wg; GO:0005886
- EWG3_0,0: symbol EWG3_0_0; in cell[0,0]; initial 0.2; UniProt P09615 wg; GO:0005886
- EWG4_0,0: symbol EWG4_0_0; in cell[0,0]; initial 0.2; UniProt P09615 wg; GO:0005886
- EWG5_0,0: symbol EWG5_0_0; in cell[0,0]; initial 0.2; UniProt P09615 wg; GO:0005886
- EWG6_0,0: symbol EWG6_0_0; in cell[0,0]; initial 0.2; UniProt P09615 wg; GO:0005886
- PH1_0,0: symbol PH1_0_0; in cell[0,0]; initial 1e-20; UniProt P18502 ptc; UniProt Q02936 hh; GO:0005886
- PH2_0,0: symbol PH2_0_0; in cell[0,0]; initial 1e-20; UniProt Q02936 hh; UniProt P18502 ptc; GO:0005886
- PH3_0,0: symbol PH3_0_0; in cell[0,0]; initial 1e-20; UniProt P18502 ptc; UniProt Q02936 hh; GO:0005886
- PH4_0,0: symbol PH4_0_0; in cell[0,0]; initial 1e-20; UniProt Q02936 hh; UniProt P18502 ptc; GO:0005886
- PH5_0,0: symbol PH5_0_0; in cell[0,0]; initial 1e-20; UniProt Q02936 hh; UniProt P18502 ptc; GO:0005886
- PH6_0,0: symbol PH6_0_0; in cell[0,0]; initial 1e-20; UniProt P18502 ptc; UniProt Q02936 hh; GO:0005886
- B_0,0: symbol B_0_0; in cell[0,0]; initial 0.4; fixed
- PTC_T_0,0: symbol PTC_T_0_0; in cell[0,0]; initial 6e-20; fixed; UniProt P18502 ptc; GO:0005886
- EWG_T_0,0: symbol EWG_T_0_0; in cell[0,0]; initial 1.2; fixed; UniProt P09615 wg; GO:0005886
- PH_T_0,0: symbol PH_T_0_0; in cell[0,0]; initial 6e-20; fixed; UniProt P18502 ptc; UniProt Q02936 hh; GO:0005886
- en_0,1: symbol en_0_1; in cell[0,1]; initial 0.35
- EN_0,1: symbol EN_0_1; in cell[0,1]; initial 0.35; UniProt P02836 en; GO:0005634
- ci_0,1: symbol ci_0_1; in cell[0,1]; initial 0.05
- CI_0,1: symbol CI_0_1; in cell[0,1]; initial 1e-20; UniProt P19538 ci; GO:0005634
- CN_0,1: symbol CN_0_1; in cell[0,1]; initial 1e-20; UniProt P19538 ci; GO:0005634
- hh_0,1: symbol hh_0_1; in cell[0,1]; initial 1e-20
- HH1_0,1: symbol HH1_0_1; in cell[0,1]; initial 1e-20; UniProt Q02936 hh; GO:0005886
- HH2_0,1: symbol HH2_0_1; in cell[0,1]; initial 1e-20; UniProt Q02936 hh; GO:0005886
- HH3_0,1: symbol HH3_0_1; in cell[0,1]; initial 1e-20; UniProt Q02936 hh; GO:0005886
- HH4_0,1: symbol HH4_0_1; in cell[0,1]; initial 1e-20; UniProt Q02936 hh; GO:0005886
- HH5_0,1: symbol HH5_0_1; in cell[0,1]; initial 1e-20; UniProt Q02936 hh; GO:0005886
- HH6_0,1: symbol HH6_0_1; in cell[0,1]; initial 1e-20; UniProt Q02936 hh; GO:0005886
- ptc_0,1: symbol ptc_0_1; in cell[0,1]; initial 1e-20
- PTC1_0,1: symbol PTC1_0_1; in cell[0,1]; initial 1e-20; UniProt P18502 ptc; GO:0005886
- PTC2_0,1: symbol PTC2_0_1; in cell[0,1]; initial 1e-20; UniProt P18502 ptc; GO:0005886
- PTC3_0,1: symbol PTC3_0_1; in cell[0,1]; initial 1e-20; UniProt P18502 ptc; GO:0005886
- PTC4_0,1: symbol PTC4_0_1; in cell[0,1]; initial 1e-20; UniProt P18502 ptc; GO:0005886
- PTC5_0,1: symbol PTC5_0_1; in cell[0,1]; initial 1e-20; UniProt P18502 ptc; GO:0005886
- PTC6_0,1: symbol PTC6_0_1; in cell[0,1]; initial 1e-20; UniProt P18502 ptc; GO:0005886
- wg_0,1: symbol wg_0_1; in cell[0,1]; initial 0.3
- IWG_0,1: symbol IWG_0_1; in cell[0,1]; initial 0.3; UniProt P09615 wg; GO:0005737
- EWG1_0,1: symbol EWG1_0_1; in cell[0,1]; initial 0.3; UniProt P09615 wg; GO:0005886
- EWG2_0,1: symbol EWG2_0_1; in cell[0,1]; initial 0.3; UniProt P09615 wg; GO:0005886
- EWG3_0,1: symbol EWG3_0_1; in cell[0,1]; initial 0.3; UniProt P09615 wg; GO:0005886
- EWG4_0,1: symbol EWG4_0_1; in cell[0,1]; initial 0.3; UniProt P09615 wg; GO:0005886
- EWG5_0,1: symbol EWG5_0_1; in cell[0,1]; initial 0.3; UniProt P09615 wg; GO:0005886
- EWG6_0,1: symbol EWG6_0_1; in cell[0,1]; initial 0.3; UniProt P09615 wg; GO:0005886
- PH1_0,1: symbol PH1_0_1; in cell[0,1]; initial 1e-20; UniProt P18502 ptc; UniProt Q02936 hh; GO:0005886
- PH2_0,1: symbol PH2_0_1; in cell[0,1]; initial 1e-20; UniProt Q02936 hh; UniProt P18502 ptc; GO:0005886
- PH3_0,1: symbol PH3_0_1; in cell[0,1]; initial 1e-20; UniProt P18502 ptc; UniProt Q02936 hh; GO:0005886
- PH4_0,1: symbol PH4_0_1; in cell[0,1]; initial 1e-20; UniProt Q02936 hh; UniProt P18502 ptc; GO:0005886
- PH5_0,1: symbol PH5_0_1; in cell[0,1]; initial 1e-20; UniProt Q02936 hh; UniProt P18502 ptc; GO:0005886
- PH6_0,1: symbol PH6_0_1; in cell[0,1]; initial 1e-20; UniProt P18502 ptc; UniProt Q02936 hh; GO:0005886
- B_0,1: symbol B_0_1; in cell[0,1]; initial 0.4; fixed
- PTC_T_0,1: symbol PTC_T_0_1; in cell[0,1]; initial 6e-20; fixed; UniProt P18502 ptc; GO:0005886
- EWG_T_0,1: symbol EWG_T_0_1; in cell[0,0]; initial 1.4; fixed; UniProt P09615 wg; GO:0005886
- PH_T_0,1: symbol PH_T_0_1; in cell[0,1]; initial 6e-20; fixed; UniProt P18502 ptc; UniProt Q02936 hh; GO:0005886
- en_0,2: symbol en_0_2; in cell[0,2]; initial 0.55
- EN_0,2: symbol EN_0_2; in cell[0,2]; initial 0.55; UniProt P02836 en; GO:0005634
- ci_0,2: symbol ci_0_2; in cell[0,2]; initial 0.05
- CI_0,2: symbol CI_0_2; in cell[0,2]; initial 1e-20; UniProt P19538 ci; GO:0005634
- CN_0,2: symbol CN_0_2; in cell[0,2]; initial 1e-20; UniProt P19538 ci; GO:0005634
- hh_0,2: symbol hh_0_2; in cell[0,2]; initial 1e-20
- HH1_0,2: symbol HH1_0_2; in cell[0,2]; initial 1e-20; UniProt Q02936 hh; GO:0005886
- HH2_0,2: symbol HH2_0_2; in cell[0,2]; initial 1e-20; UniProt Q02936 hh; GO:0005886
- HH3_0,2: symbol HH3_0_2; in cell[0,2]; initial 1e-20; UniProt Q02936 hh; GO:0005886
- HH4_0,2: symbol HH4_0_2; in cell[0,2]; initial 1e-20; UniProt Q02936 hh; GO:0005886
- HH5_0,2: symbol HH5_0_2; in cell[0,2]; initial 1e-20; UniProt Q02936 hh; GO:0005886
- HH6_0,2: symbol HH6_0_2; in cell[0,2]; initial 1e-20; UniProt Q02936 hh; GO:0005886
- ptc_0,2: symbol ptc_0_2; in cell[0,2]; initial 1e-20
- PTC1_0,2: symbol PTC1_0_2; in cell[0,2]; initial 1e-20; UniProt P18502 ptc; GO:0005886
- PTC2_0,2: symbol PTC2_0_2; in cell[0,2]; initial 1e-20; UniProt P18502 ptc; GO:0005886
- PTC3_0,2: symbol PTC3_0_2; in cell[0,2]; initial 1e-20; UniProt P18502 ptc; GO:0005886
- PTC4_0,2: symbol PTC4_0_2; in cell[0,2]; initial 1e-20; UniProt P18502 ptc; GO:0005886
- PTC5_0,2: symbol PTC5_0_2; in cell[0,2]; initial 1e-20; UniProt P18502 ptc; GO:0005886
- PTC6_0,2: symbol PTC6_0_2; in cell[0,2]; initial 1e-20; UniProt P18502 ptc; GO:0005886
- wg_0,2: symbol wg_0_2; in cell[0,2]; initial 0.2
- IWG_0,2: symbol IWG_0_2; in cell[0,2]; initial 0.2; UniProt P09615 wg; GO:0005737
- EWG1_0,2: symbol EWG1_0_2; in cell[0,2]; initial 0.2; UniProt P09615 wg; GO:0005886
- EWG2_0,2: symbol EWG2_0_2; in cell[0,2]; initial 0.2; UniProt P09615 wg; GO:0005886
- EWG3_0,2: symbol EWG3_0_2; in cell[0,2]; initial 0.2; UniProt P09615 wg; GO:0005886
- EWG4_0,2: symbol EWG4_0_2; in cell[0,2]; initial 0.2; UniProt P09615 wg; GO:0005886
- EWG5_0,2: symbol EWG5_0_2; in cell[0,2]; initial 0.2; UniProt P09615 wg; GO:0005886
- EWG6_0,2: symbol EWG6_0_2; in cell[0,2]; initial 0.2; UniProt P09615 wg; GO:0005886
- PH1_0,2: symbol PH1_0_2; in cell[0,2]; initial 1e-20; UniProt P18502 ptc; UniProt Q02936 hh; GO:0005886
- PH2_0,2: symbol PH2_0_2; in cell[0,2]; initial 1e-20; UniProt P18502 ptc; UniProt Q02936 hh; GO:0005886
- PH3_0,2: symbol PH3_0_2; in cell[0,2]; initial 1e-20; UniProt Q02936 hh; UniProt P18502 ptc; GO:0005886
- PH4_0,2: symbol PH4_0_2; in cell[0,2]; initial 1e-20; UniProt Q02936 hh; UniProt P18502 ptc; GO:0005886
- PH5_0,2: symbol PH5_0_2; in cell[0,2]; initial 1e-20; UniProt Q02936 hh; UniProt P18502 ptc; GO:0005886
- PH6_0,2: symbol PH6_0_2; in cell[0,2]; initial 1e-20; UniProt Q02936 hh; UniProt P18502 ptc; GO:0005886
- B_0,2: symbol B_0_2; in cell[0,2]; initial 0.4; fixed
- PTC_T_0,2: symbol PTC_T_0_2; in cell[0,2]; initial 6e-20; fixed; UniProt P18502 ptc; GO:0005886
- EWG_T_0,2: symbol EWG_T_0_2; in cell[0,0]; initial 1.2; fixed; UniProt P09615 wg; GO:0005886
- PH_T_0,2: symbol PH_T_0_2; in cell[0,2]; initial 6e-20; fixed; UniProt Q02936 hh; UniProt P18502 ptc; GO:0005886
- en_0,3: symbol en_0_3; in cell[0,3]; initial 0.35
- EN_0,3: symbol EN_0_3; in cell[0,3]; initial 0.35; UniProt P02836 en; GO:0005634
- ci_0,3: symbol ci_0_3; in cell[0,3]; initial 0.05
- CI_0,3: symbol CI_0_3; in cell[0,3]; initial 1e-20; UniProt P19538 ci; GO:0005634
- CN_0,3: symbol CN_0_3; in cell[0,3]; initial 1e-20; UniProt P19538 ci; GO:0005634
- hh_0,3: symbol hh_0_3; in cell[0,3]; initial 1e-20
- HH1_0,3: symbol HH1_0_3; in cell[0,3]; initial 1e-20; UniProt Q02936 hh; GO:0005886
- HH2_0,3: symbol HH2_0_3; in cell[0,3]; initial 1e-20; UniProt Q02936 hh; GO:0005886
- HH3_0,3: symbol HH3_0_3; in cell[0,3]; initial 1e-20; UniProt Q02936 hh; GO:0005886
- HH4_0,3: symbol HH4_0_3; in cell[0,3]; initial 1e-20; UniProt Q02936 hh; GO:0005886
- HH5_0,3: symbol HH5_0_3; in cell[0,3]; initial 1e-20; UniProt Q02936 hh; GO:0005886
- HH6_0,3: symbol HH6_0_3; in cell[0,3]; initial 1e-20; UniProt Q02936 hh; GO:0005886
- ptc_0,3: symbol ptc_0_3; in cell[0,3]; initial 1e-20
- PTC1_0,3: symbol PTC1_0_3; in cell[0,3]; initial 1e-20; UniProt P18502 ptc; GO:0005886
- PTC2_0,3: symbol PTC2_0_3; in cell[0,3]; initial 1e-20; UniProt P18502 ptc; GO:0005886
- PTC3_0,3: symbol PTC3_0_3; in cell[0,3]; initial 1e-20; UniProt P18502 ptc; GO:0005886
- PTC4_0,3: symbol PTC4_0_3; in cell[0,3]; initial 1e-20; UniProt P18502 ptc; GO:0005886
- PTC5_0,3: symbol PTC5_0_3; in cell[0,3]; initial 1e-20; UniProt P18502 ptc; GO:0005886
- PTC6_0,3: symbol PTC6_0_3; in cell[0,3]; initial 1e-20; UniProt P18502 ptc; GO:0005886
- wg_0,3: symbol wg_0_3; in cell[0,3]; initial 0.1
- IWG_0,3: symbol IWG_0_3; in cell[0,3]; initial 0.1; UniProt P09615 wg; GO:0005737
- EWG1_0,3: symbol EWG1_0_3; in cell[0,3]; initial 0.1; UniProt P09615 wg; GO:0005886
- EWG2_0,3: symbol EWG2_0_3; in cell[0,3]; initial 0.1; UniProt P09615 wg; GO:0005886
- EWG3_0,3: symbol EWG3_0_3; in cell[0,3]; initial 0.1; UniProt P09615 wg; GO:0005886
- EWG4_0,3: symbol EWG4_0_3; in cell[0,3]; initial 0.1; UniProt P09615 wg; GO:0005886
- EWG5_0,3: symbol EWG5_0_3; in cell[0,3]; initial 0.1; UniProt P09615 wg; GO:0005886
- EWG6_0,3: symbol EWG6_0_3; in cell[0,3]; initial 0.1; UniProt P09615 wg; GO:0005886
- PH1_0,3: symbol PH1_0_3; in cell[0,3]; initial 1e-20; UniProt Q02936 hh; UniProt P18502 ptc; GO:0005886
- PH2_0,3: symbol PH2_0_3; in cell[0,3]; initial 1e-20; UniProt Q02936 hh; UniProt P18502 ptc; GO:0005886
- PH3_0,3: symbol PH3_0_3; in cell[0,3]; initial 1e-20; UniProt Q02936 hh; UniProt P18502 ptc; GO:0005886
- PH4_0,3: symbol PH4_0_3; in cell[0,3]; initial 1e-20; UniProt Q02936 hh; UniProt P18502 ptc; GO:0005886
- PH5_0,3: symbol PH5_0_3; in cell[0,3]; initial 1e-20; UniProt Q02936 hh; UniProt P18502 ptc; GO:0005886
- PH6_0,3: symbol PH6_0_3; in cell[0,3]; initial 1e-20; UniProt P18502 ptc; UniProt Q02936 hh; GO:0005886
- B_0,3: symbol B_0_3; in cell[0,3]; initial 0.4; fixed
- PTC_T_0,3: symbol PTC_T_0_3; in cell[0,3]; initial 6e-20; fixed; UniProt P18502 ptc; GO:0005886
- EWG_T_0,3: symbol EWG_T_0_3; in cell[0,0]; initial 1; fixed; UniProt P09615 wg; GO:0005886
- PH_T_0,3: symbol PH_T_0_3; in cell[0,3]; initial 6e-20; fixed; UniProt P18502 ptc; UniProt Q02936 hh; GO:0005886

Reactions
1. R01_0,0: (nothing) => en_0,0
   modifiers: EWG_T_0,0 (raises the rate), CN_0,0
   rate = cell_0_0 * transcription_inducer_repressor_pair(T0_H_en, EWG_T_0_0, CN_0_0, nu_CNen, kappa_CNen, nu_WGen, kappa_WGen)
2. R02_0,0: en_0,0 => (nothing)
   rate = cell_0_0 * T0_H_en * en_0_0
3. R03_0,0: (nothing) => EN_0,0
   modifier: en_0,0 (raises the rate)
   rate = cell_0_0 * translation(T0_H_EN, en_0_0)
4. R04_0,0: EN_0,0 => (nothing)
   rate = cell_0_0 * T0_H_EN * EN_0_0
5. R05_0,0: (nothing) => ci_0,0
   modifiers: B_0,0 (raises the rate), EN_0,0 (lowers the rate)
   rate = cell_0_0 * transcription_inducer_repressor_pair(T0_H_ci, B_0_0, EN_0_0, nu_ENci, kappa_ENci, nu_Bci, kappa_Bci)
6. R06_0,0: ci_0,0 => (nothing)
   rate = cell_0_0 * T0_H_ci * ci_0_0
7. R07_0,0: (nothing) => CI_0,0
   modifier: ci_0,0 (raises the rate)
   rate = cell_0_0 * translation(T0_H_CI, ci_0_0)
8. R08_0,0: CI_0,0 => (nothing)
   rate = cell_0_0 * T0_H_CI * CI_0_0
9. R09_0,0: CI_0,0 => CN_0,0
   modifier: PTC_T_0,0 (raises the rate)
   rate = cell_0_0 * first_order_w__activator(T0_C_CI, CI_0_0, PTC_T_0_0, nu_PTCCI, kappa_PTCCI)
10. R10_0,0: CN_0,0 => (nothing)
   rate = cell_0_0 * T0_H_CI * CN_0_0
11. R11_0,0: (nothing) => hh_0,0
   modifiers: EN_0,0 (raises the rate), CN_0,0
   rate = cell_0_0 * transcription_inducer_repressor_pair(T0_H_hh, EN_0_0, CN_0_0, nu_CNhh, kappa_CNhh, nu_ENhh, kappa_ENhh)
12. R12_0,0: hh_0,0 => (nothing)
   rate = cell_0_0 * T0_H_hh * hh_0_0
13. R13_1_0,0: (nothing) => HH1_0,0
   modifier: hh_0,0 (raises the rate)
   rate = cell_0_0 * translation(T0_6H_HH, hh_0_0)
14. R13_2_0,0: (nothing) => HH2_0,0
   modifier: hh_0,0 (raises the rate)
   rate = cell_0_0 * translation(T0_6H_HH, hh_0_0)
15. R13_3_0,0: (nothing) => HH3_0,0
   modifier: hh_0,0 (raises the rate)
   rate = cell_0_0 * translation(T0_6H_HH, hh_0_0)
16. R13_4_0,0: (nothing) => HH4_0,0
   modifier: hh_0,0 (raises the rate)
   rate = cell_0_0 * translation(T0_6H_HH, hh_0_0)
17. R13_5_0,0: (nothing) => HH5_0,0
   modifier: hh_0,0 (raises the rate)
   rate = cell_0_0 * translation(T0_6H_HH, hh_0_0)
18. R13_6_0,0: (nothing) => HH6_0,0
   modifier: hh_0,0 (raises the rate)
   rate = cell_0_0 * translation(T0_6H_HH, hh_0_0)
19. R14_1_0,0: HH1_0,0 => (nothing)
   rate = cell_0_0 * T0_H_HH * HH1_0_0
20. R14_2_0,0: HH2_0,0 => (nothing)
   rate = cell_0_0 * T0_H_HH * HH2_0_0
21. R14_3_0,0: HH3_0,0 => (nothing)
   rate = cell_0_0 * T0_H_HH * HH3_0_0
22. R14_4_0,0: HH4_0,0 => (nothing)
   rate = cell_0_0 * T0_H_HH * HH4_0_0
23. R14_5_0,0: HH5_0,0 => (nothing)
   rate = cell_0_0 * T0_H_HH * HH5_0_0
24. R14_6_0,0: HH6_0,0 => (nothing)
   rate = cell_0_0 * T0_H_HH * HH6_0_0
25. R15_0,0: (nothing) => ptc_0,0
   modifiers: CI_0,0 (raises the rate), CN_0,0
   rate = cell_0_0 * transcription_inducer_repressor_pair(T0_H_ptc, CI_0_0, CN_0_0, nu_CNptc, kappa_CNptc, nu_CIptc, kappa_CIptc)
26. R16_0,0: ptc_0,0 => (nothing)
   rate = cell_0_0 * T0_H_ptc * ptc_0_0
27. R17_1_0,0: (nothing) => PTC1_0,0
   modifier: ptc_0,0 (raises the rate)
   rate = cell_0_0 * translation(T0_6H_PTC, ptc_0_0)
28. R17_2_0,0: (nothing) => PTC2_0,0
   modifier: ptc_0,0 (raises the rate)
   rate = cell_0_0 * translation(T0_6H_PTC, ptc_0_0)
29. R17_3_0,0: (nothing) => PTC3_0,0
   modifier: ptc_0,0 (raises the rate)
   rate = cell_0_0 * translation(T0_6H_PTC, ptc_0_0)
30. R17_4_0,0: (nothing) => PTC4_0,0
   modifier: ptc_0,0 (raises the rate)
   rate = cell_0_0 * translation(T0_6H_PTC, ptc_0_0)
31. R17_5_0,0: (nothing) => PTC5_0,0
   modifier: ptc_0,0 (raises the rate)
   rate = cell_0_0 * translation(T0_6H_PTC, ptc_0_0)
32. R17_6_0,0: (nothing) => PTC6_0,0
   modifier: ptc_0,0 (raises the rate)
   rate = cell_0_0 * translation(T0_6H_PTC, ptc_0_0)
33. R18_1_0,0: PTC1_0,0 => (nothing)
   rate = cell_0_0 * T0_H_PTC * PTC1_0_0
34. R18_2_0,0: PTC2_0,0 => (nothing)
   rate = cell_0_0 * T0_H_PTC * PTC2_0_0
35. R18_3_0,0: PTC3_0,0 => (nothing)
   rate = cell_0_0 * T0_H_PTC * PTC3_0_0
36. R18_4_0,0: PTC4_0,0 => (nothing)
   rate = cell_0_0 * T0_H_PTC * PTC4_0_0
37. R18_5_0,0: PTC5_0,0 => (nothing)
   rate = cell_0_0 * T0_H_PTC * PTC5_0_0
38. R18_6_0,0: PTC6_0,0 => (nothing)
   rate = cell_0_0 * T0_H_PTC * PTC6_0_0
39. R19_0,0: (nothing) => wg_0,0
   modifiers: CI_0,0, CN_0,0, IWG_0,0 (raises the rate)
   rate = cell_0_0 * transcription_inducer_repressor_pair___inducer(T0_H_wg, alpha_CIwg, CI_0_0, CN_0_0, nu_CNwg, kappa_CNwg, nu_CIwg, kappa_CIwg, alpha_WGwg, IWG_0_0, nu_WGwg, kappa_WGwg)
40. R20_0,0: wg_0,0 => (nothing)
   rate = cell_0_0 * T0_H_wg * wg_0_0
41. R21_0,0: (nothing) => IWG_0,0
   modifier: wg_0,0 (raises the rate)
   rate = cell_0_0 * translation(T0_H_IWG, wg_0_0)
42. R22_0,0: IWG_0,0 => (nothing)
   rate = cell_0_0 * T0_H_IWG * IWG_0_0
43. R23_1_0,0: IWG_0,0 => EWG1_0,0
   rate = cell_0_0 * T0_r_ExoWG_6 * IWG_0_0
44. R23_2_0,0: IWG_0,0 => EWG2_0,0
   rate = cell_0_0 * T0_r_ExoWG_6 * IWG_0_0
45. R23_3_0,0: IWG_0,0 => EWG3_0,0
   rate = cell_0_0 * T0_r_ExoWG_6 * IWG_0_0
46. R23_4_0,0: IWG_0,0 => EWG4_0,0
   rate = cell_0_0 * T0_r_ExoWG_6 * IWG_0_0
47. R23_5_0,0: IWG_0,0 => EWG5_0,0
   rate = cell_0_0 * T0_r_ExoWG_6 * IWG_0_0
48. R23_6_0,0: IWG_0,0 => EWG6_0,0
   rate = cell_0_0 * T0_r_ExoWG_6 * IWG_0_0
49. R24_1_0,0: EWG1_0,0 => IWG_0,0
   rate = cell_0_0 * T0_r_EndoWG * EWG1_0_0
50. R24_2_0,0: EWG2_0,0 => IWG_0,0
   rate = cell_0_0 * T0_r_EndoWG * EWG2_0_0
51. R24_3_0,0: EWG3_0,0 => IWG_0,0
   rate = cell_0_0 * T0_r_EndoWG * EWG3_0_0
52. R24_4_0,0: EWG4_0,0 => IWG_0,0
   rate = cell_0_0 * T0_r_EndoWG * EWG4_0_0
53. R24_5_0,0: EWG5_0,0 => IWG_0,0
   rate = cell_0_0 * T0_r_EndoWG * EWG5_0_0
54. R24_6_0,0: EWG6_0,0 => IWG_0,0
   rate = cell_0_0 * T0_r_EndoWG * EWG6_0_0
55. R25_1_0,0: EWG1_0,0 => (nothing)
   rate = cell_0_0 * T0_H_EWG * EWG1_0_0
56. R25_2_0,0: EWG2_0,0 => (nothing)
   rate = cell_0_0 * T0_H_EWG * EWG2_0_0
57. R25_3_0,0: EWG3_0,0 => (nothing)
   rate = cell_0_0 * T0_H_EWG * EWG3_0_0
58. R25_4_0,0: EWG4_0,0 => (nothing)
   rate = cell_0_0 * T0_H_EWG * EWG4_0_0
59. R25_5_0,0: EWG5_0,0 => (nothing)
   rate = cell_0_0 * T0_H_EWG * EWG5_0_0
60. R25_6_0,0: EWG6_0,0 => (nothing)
   rate = cell_0_0 * T0_H_EWG * EWG6_0_0
61. R26_16_0,0: EWG1_0,0 => EWG6_0,0
   rate = cell_0_0 * T0_r_LMxferWG * EWG1_0_0
62. R26_61_0,0: EWG6_0,0 => EWG1_0,0
   rate = cell_0_0 * T0_r_LMxferWG * EWG6_0_0
63. R26_12_0,0: EWG1_0,0 => EWG2_0,0
   rate = cell_0_0 * T0_r_LMxferWG * EWG1_0_0
64. R26_21_0,0: EWG2_0,0 => EWG1_0,0
   rate = cell_0_0 * T0_r_LMxferWG * EWG2_0_0
65. R26_23_0,0: EWG2_0,0 => EWG3_0,0
   rate = cell_0_0 * T0_r_LMxferWG * EWG2_0_0
66. R26_32_0,0: EWG3_0,0 => EWG2_0,0
   rate = cell_0_0 * T0_r_LMxferWG * EWG3_0_0
67. R26_34_0,0: EWG3_0,0 => EWG4_0,0
   rate = cell_0_0 * T0_r_LMxferWG * EWG3_0_0
68. R26_43_0,0: EWG4_0,0 => EWG3_0,0
   rate = cell_0_0 * T0_r_LMxferWG * EWG4_0_0
69. R26_45_0,0: EWG4_0,0 => EWG5_0,0
   rate = cell_0_0 * T0_r_LMxferWG * EWG4_0_0
70. R26_54_0,0: EWG5_0,0 => EWG4_0,0
   rate = cell_0_0 * T0_r_LMxferWG * EWG5_0_0
71. R26_56_0,0: EWG5_0,0 => EWG6_0,0
   rate = cell_0_0 * T0_r_LMxferWG * EWG5_0_0
72. R26_65_0,0: EWG6_0,0 => EWG5_0,0
   rate = cell_0_0 * T0_r_LMxferWG * EWG6_0_0
73. R27_16_0,0: PTC1_0,0 => PTC6_0,0
   rate = cell_0_0 * T0_r_LMxferWG * PTC1_0_0
74. R27_61_0,0: PTC6_0,0 => PTC1_0,0
   rate = cell_0_0 * T0_r_LMxferWG * PTC6_0_0
75. R27_12_0,0: PTC1_0,0 => PTC2_0,0
   rate = cell_0_0 * T0_r_LMxferWG * PTC1_0_0
76. R27_21_0,0: PTC2_0,0 => PTC1_0,0
   rate = cell_0_0 * T0_r_LMxferWG * PTC2_0_0
77. R27_23_0,0: PTC2_0,0 => PTC3_0,0
   rate = cell_0_0 * T0_r_LMxferWG * PTC2_0_0
78. R27_32_0,0: PTC3_0,0 => PTC2_0,0
   rate = cell_0_0 * T0_r_LMxferWG * PTC3_0_0
79. R27_34_0,0: PTC3_0,0 => PTC4_0,0
   rate = cell_0_0 * T0_r_LMxferWG * PTC3_0_0
80. R27_43_0,0: PTC4_0,0 => PTC3_0,0
   rate = cell_0_0 * T0_r_LMxferWG * PTC4_0_0
81. R27_45_0,0: PTC4_0,0 => PTC5_0,0
   rate = cell_0_0 * T0_r_LMxferWG * PTC4_0_0
82. R27_54_0,0: PTC5_0,0 => PTC4_0,0
   rate = cell_0_0 * T0_r_LMxferWG * PTC5_0_0
83. R27_56_0,0: PTC5_0,0 => PTC6_0,0
   rate = cell_0_0 * T0_r_LMxferWG * PTC5_0_0
84. R27_65_0,0: PTC6_0,0 => PTC5_0,0
   rate = cell_0_0 * T0_r_LMxferWG * PTC6_0_0
85. R28_16_0,0: HH1_0,0 => HH6_0,0
   rate = cell_0_0 * T0_r_LMxferHH * HH1_0_0
86. R28_61_0,0: HH6_0,0 => HH1_0,0
   rate = cell_0_0 * T0_r_LMxferHH * HH6_0_0
87. R28_12_0,0: HH1_0,0 => HH2_0,0
   rate = cell_0_0 * T0_r_LMxferHH * HH1_0_0
88. R28_21_0,0: HH2_0,0 => HH1_0,0
   rate = cell_0_0 * T0_r_LMxferHH * HH2_0_0
89. R28_23_0,0: HH2_0,0 => HH3_0,0
   rate = cell_0_0 * T0_r_LMxferHH * HH2_0_0
90. R28_32_0,0: HH3_0,0 => HH2_0,0
   rate = cell_0_0 * T0_r_LMxferHH * HH3_0_0
91. R28_34_0,0: HH3_0,0 => HH4_0,0
   rate = cell_0_0 * T0_r_LMxferHH * HH3_0_0
92. R28_43_0,0: HH4_0,0 => HH3_0,0
   rate = cell_0_0 * T0_r_LMxferHH * HH4_0_0
93. R28_45_0,0: HH4_0,0 => HH5_0,0
   rate = cell_0_0 * T0_r_LMxferHH * HH4_0_0
94. R28_54_0,0: HH5_0,0 => HH4_0,0
   rate = cell_0_0 * T0_r_LMxferHH * HH5_0_0
95. R28_56_0,0: HH5_0,0 => HH6_0,0
   rate = cell_0_0 * T0_r_LMxferHH * HH5_0_0
96. R28_65_0,0: HH6_0,0 => HH5_0,0
   rate = cell_0_0 * T0_r_LMxferHH * HH6_0_0
97. R29_1_0,0: PH1_0,0 => (nothing)
   rate = cell_0_0 * T0_H_PH * PH1_0_0
98. R29_2_0,0: PH2_0,0 => (nothing)
   rate = cell_0_0 * T0_H_PH * PH2_0_0
99. R29_3_0,0: PH3_0,0 => (nothing)
   rate = cell_0_0 * T0_H_PH * PH3_0_0
100. R29_4_0,0: PH4_0,0 => (nothing)
   rate = cell_0_0 * T0_H_PH * PH4_0_0
101. R29_5_0,0: PH5_0,0 => (nothing)
   rate = cell_0_0 * T0_H_PH * PH5_0_0

This is vonDassow2000 - Segment Polarity Network model on 1x4 grid of cells (BioModels BIOMD0000001065).

Organism: Rhodococcus ruber
Publication: doi:10.1038/35018085
Annotated as: GO:0007367

This is the segment polarity network model described by von Dassow et al. (2000). It represents a toroidal hexagonal array of cells (1x4), where each cell can express various genes (wingless engrailed, hedgehog, cubitus interruptus, and patched) and where their protein products interact within a cell, and across neighboring cells. (part 1 of 3)